Organism: Escherichia coli K-12
EC: 2.4.1.21

Reactions catalysed:
ADP-glucose + Amylose <=> Amylose + Adenosine diphosphate

Function:
Involved in biosynthetic process. Synthesizes alpha-1,4-glucan chains using ADP-glucose.

Enzyme or complex: glycogen synthase (Glycogen synthase, glgA, UniProt P0A6U8)